MNXR104842: Neutral amino acid transporter (thr-L), chloroplast

Reaction: L-threonine (MNXM142) [side 1] + Na(+) (MNXM27) [side 1] = L-threonine (MNXM142) [side 2] + Na(+) (MNXM27) [side 2]
Mass and charge balanced. Transport between compartments.
Compounds:
- L-threonine (MNXM142; chebi:57926), C4H9NO3, charge 0, SMILES C[C@@H](O)[C@H]([NH3+])C(=O)[O-]
- Na(+) (MNXM27; chebi:29101), Na, charge 1, SMILES [Na+]

The same reaction in each source database:
- BiGG THRNA1th (Neutral amino acid transporter (thr-L), chloroplast): Sodium [chloroplast] + L-Threonine [chloroplast] = Sodium [cytosol] + L-Threonine [cytosol]
- BiGG THRNA1tm (Neutral amino acid transporter (thr-L), mitochondrial): L-Threonine [mitochondrion] + Sodium [mitochondrion] = Sodium [cytosol] + L-Threonine [cytosol]
- BiGG THRt4 (L-threonine via sodium symport): Sodium [cytosol] + L-Threonine [cytosol] = Sodium [extracellular] + L-Threonine [extracellular]
- BiGG THRt4pp (L-threonine via sodium symport (periplasm)): Sodium [cytosol] + L-Threonine [cytosol] = Sodium [periplasm] + L-Threonine [periplasm]
- MetaCyc RXN-22449 (L-threonine:Na+ symport): Na+ [outside] + L-threonine [outside] => Na+ [inside] + L-threonine [inside]
- Rhea 69999: L-threonine(in) + Na(+)(in) = L-threonine(out) + Na(+)(out)
- ModelSEED rxn09306 (L-threonine  via sodium symport (periplasm); L-threonine via sodium symport; Neutral amino acid transporter (thr-L); THRt4pp): L-Threonine [outside] + Na+ [outside] = L-Threonine [inside] + Na+ [inside]
- ModelSEED rxn10186 (L-threonine  via sodium symport; L-threonine via sodium symport; Neutral amino acid transporter (thr-L); THRt4): L-Threonine [outside] + Na+ [outside] = L-Threonine [inside] + Na+ [inside]
- ModelSEED rxn34409 (Neutral amino acid transporter (thr-L), chloroplast; L-threonine via sodium symport; Neutral amino acid transporter (thr-L); R_THRNA1th): L-Threonine [inside] + Na+ [inside] = L-Threonine [outside] + Na+ [outside]
- ModelSEED rxn34535 (Neutral amino acid transporter (thr-L), mitochondrial; L-threonine via sodium symport; Neutral amino acid transporter (thr-L); R_THRNA1tm): L-Threonine [inside] + Na+ [inside] = L-Threonine [outside] + Na+ [outside]
- VMH THRt4: Sodium [extracellular] + L-threonine [extracellular] => Sodium [cytosol] + L-threonine [cytosol]
